1-aminobenzotriazole
Mus musculus, Comparative Toxicogenomics Database, MeSH C033020

1-aminobenzotriazole results in decreased activity of protein:
- Cyp2e1 (PMID 27421776)

Interactions in context:
- 1-aminobenzotriazole affects the reaction [propylene dichloride results in decreased expression of ACAT1 protein] (PMID 32435916)
- 1-aminobenzotriazole affects the reaction [propylene dichloride results in increased expression of ACOT2 protein] (PMID 32435916)
- 1-aminobenzotriazole affects the reaction [propylene dichloride results in increased expression of ALDH1B1 protein] (PMID 32435916)
- 1-aminobenzotriazole affects the reaction [propylene dichloride results in decreased expression of CAR3 protein] (PMID 32435916)
- 1-aminobenzotriazole affects the reaction [propylene dichloride results in decreased expression of CES3A protein] (PMID 32435916)
- 1-aminobenzotriazole affects the reaction [propylene dichloride results in decreased expression of CES3B protein] (PMID 32435916)
- 1-aminobenzotriazole inhibits the reaction [CYP2E1 protein affects the metabolism of Urethane] (PMID 12704224)
- 1-aminobenzotriazole inhibits the reaction [CYP2E1 protein results in increased oxidation of 1,3-butadiene] (PMID 10828257)
- 1-aminobenzotriazole affects the reaction [propylene dichloride results in increased expression of ECH1 protein] (PMID 32435916)
- 1-aminobenzotriazole affects the reaction [propylene dichloride results in decreased expression of FTCD protein] (PMID 32435916)
- 1-aminobenzotriazole inhibits the reaction [propylene dichloride results in increased expression of FTH1 protein] (PMID 32435916)
- 1-aminobenzotriazole affects the reaction [propylene dichloride results in increased expression of FTL1 protein] (PMID 32435916)
- [1-aminobenzotriazole co-treated with ochratoxin A] results in increased activity of GPT protein (PMID 36227364)
- 1-aminobenzotriazole inhibits the reaction [Acetaminophen results in increased activity of GPT protein] (PMID 36227364)
- 1-aminobenzotriazole inhibits the reaction [Acetaminophen results in increased expression of GPT protein] (PMID 38825056)
- 1-aminobenzotriazole promotes the reaction [Amiodarone promotes the reaction [Dexamethasone results in increased expression of GPT protein]] (PMID 25900201)
- [Emodin co-treated with 1-aminobenzotriazole] results in increased expression of GPT protein (PMID 34492313)
- 1-aminobenzotriazole affects the reaction [propylene dichloride results in increased expression of GSTM1 protein] (PMID 32435916)
- [1-aminobenzotriazole co-treated with ochratoxin A] results in increased expression of HAVCR1 protein (PMID 36227364)
- 1-aminobenzotriazole affects the reaction [propylene dichloride results in decreased expression of INMT protein] (PMID 32435916)
- 1-aminobenzotriazole affects the reaction [propylene dichloride results in decreased expression of KRT8 protein] (PMID 32435916)
- [1-aminobenzotriazole co-treated with ochratoxin A] results in increased expression of LCN2 protein (PMID 36227364)
- 1-aminobenzotriazole affects the reaction [propylene dichloride results in decreased expression of MUP2 protein] (PMID 32435916)
- 1-aminobenzotriazole affects the reaction [propylene dichloride results in decreased expression of RGN protein] (PMID 32435916)
- 1-aminobenzotriazole affects the reaction [propylene dichloride results in decreased expression of SELENBP2 protein] (PMID 32435916)
- 1-aminobenzotriazole affects the reaction [propylene dichloride results in decreased expression of UBP1 protein] (PMID 32435916)

Effects on cell and tissue processes:
- 1-aminobenzotriazole inhibits the reaction [Benzo(a)pyrene results in increased cellular response to DNA damage stimulus], in Liver (PMID 28111842)
- 1-aminobenzotriazole inhibits the reaction [[Acetaminophen affects glutathione metabolic process] which results in decreased abundance of Glutathione], in Liver (PMID 38825056)
- [Emodin co-treated with 1-aminobenzotriazole] affects glutathione metabolic process, in Liver (PMID 34492313)
- [[Emodin co-treated with 1-aminobenzotriazole] affects glutathione metabolic process] which results in decreased abundance of Glutathione, in Liver (PMID 34492313)
- [[Emodin co-treated with 1-aminobenzotriazole] affects glutathione metabolic process] which results in increased abundance of Glutathione Disulfide, in Liver (PMID 34492313)
- 1-aminobenzotriazole promotes the reaction [Emodin results in increased inflammatory response], in Liver (PMID 34492313)
- 1-aminobenzotriazole inhibits the reaction [Nitroprusside results in decreased inorganic cation transmembrane transport], in Kidney, Epithelial Cells, Cell Line (PMID 12582005)
- 1-aminobenzotriazole inhibits the reaction [[Nitroprusside results in decreased inorganic cation transmembrane transport] which results in decreased uptake of Rubidium], in Kidney, Epithelial Cells, Cell Line (PMID 12582005)
- 1-aminobenzotriazole inhibits the reaction [S-Nitroso-N-Acetylpenicillamine results in decreased inorganic cation transmembrane transport], in Kidney, Epithelial Cells, Cell Line (PMID 12582005)
- 1-aminobenzotriazole inhibits the reaction [[S-Nitroso-N-Acetylpenicillamine results in decreased inorganic cation transmembrane transport] which results in decreased uptake of Rubidium], in Kidney, Epithelial Cells, Cell Line (PMID 12582005)
- [1-aminobenzotriazole co-treated with ochratoxin A] results in increased L-aspartate:2-oxoglutarate aminotransferase activity, in Serum (PMID 36227364)
- 1-aminobenzotriazole inhibits the reaction [Acetaminophen results in increased L-aspartate:2-oxoglutarate aminotransferase activity], in Blood (PMID 36227364)
- 1-aminobenzotriazole promotes the reaction [ochratoxin A results in increased leukocyte migration involved in immune response], in Liver (PMID 36227364)
- [Emodin co-treated with 1-aminobenzotriazole] results in decreased locomotory behavior (PMID 34492313)
- [1-aminobenzotriazole co-treated with ochratoxin A] results in increased necrotic cell death, in Liver (PMID 36227364)
- 1-aminobenzotriazole inhibits the reaction [propylene dichloride results in increased positive regulation of cholangiocyte apoptotic process], in Bile Ducts, Intrahepatic, Epithelial Cells (PMID 29228347)
- 1-aminobenzotriazole inhibits the reaction [propylene dichloride results in increased positive regulation of cholangiocyte proliferation], in Bile Ducts, Intrahepatic, Epithelial Cells (PMID 29228347)
- 1-aminobenzotriazole inhibits the reaction [Carbamazepine metabolite results in increased protein modification process], in Liver, Microsomes (PMID 8723729)
- 1-aminobenzotriazole inhibits the reaction [[Acetaminophen results in increased reactive oxygen species metabolic process] which results in increased abundance of Reactive Oxygen Species], in Spleen (PMID 38825056)
- 1-aminobenzotriazole results in decreased response to paracetamol, in Liver (PMID 38825056)
- 1-aminobenzotriazole results in decreased response to paracetamol, in Spleen (PMID 38825056)
- 1-aminobenzotriazole results in decreased response to paracetamol, in Erythrocytes (PMID 38825056)
